Potassium voltage-gated channel subfamily E member 3 (gene KCNE3, UniProt Q9Y6H6, HMDBP08141, locus 11q13.4); also called MinK-related peptide 2, Minimum potassium ion channel-related peptide 2, Potassium channel subunit beta MiRP2

Organism: Homo sapiens
Location: Membrane; Single-pass type I membrane protein
General function: Involved in voltage-gated potassium channel activity
Specific function: Ancillary protein that assembles as a beta subunit with a voltage-gated potassium channel complex of pore-forming alpha subunits. Modulates the gating kinetics and enhances stability of the channel complex. Associated with KCNC4/Kv3.4 is proposed to form the subthreshold voltage-gated potassium channel in skeletal muscle and to establish the resting membrane potential (RMP) in muscle cells. Associated with KCNQ1/KCLQT1 may form the intestinal cAMP-stimulated potassium channel involved in chloride secretion
Domains: ISK_Channel (PF02060)

Associated metabolites:
Cyclic AMP; Chloride ion; Potassium

Gene Ontology:
Component: cell part; membrane
Function: voltage-gated potassium channel activity; potassium channel activity; cation channel activity; ion channel activity; ion transmembrane transporter activity; substrate-specific transmembrane transporter activity; transmembrane transporter activity; transporter activity
Process: potassium ion transport; monovalent inorganic cation transport; cation transport; ion transport; transport; establishment of localization

References:
PMID 15489334, PMID 10646604, PMID 11104781, PMID 11207363, PMID 11874988, PMID 12414843, PMID 19122847, PMID 19306396